Organism: Homo sapiens
Source: CollecTRI
Content: signed transcription factor to target gene interactions collected from curated and text-mined resources

Activated targets (2):
- JUN (Jun proto-oncogene, AP-1 transcription factor subunit): GOA; PMID 7760790
- MYH11 (myosin heavy chain 11): ExTRI, GEREDB; PMID 9430690

Targets with no sign in the literature, counted as activated by default (5):
- AXL (AXL receptor tyrosine kinase): ExTRI; PMID 10995769
- BCL6 (BCL6 transcription repressor): TRRUST; PMID 23974956
- NOX1 (NADPH oxidase 1): GEREDB; PMID 18638447
- RHD (Rh blood group D antigen): ExTRI; PMID 10995769
- SOST (sclerostin): ExTRI; PMID 21890009

Transcription factor: MEF2B (myocyte enhancer factor 2B)
